Reaction: beta-D-quinovopyranose (MNXM167297) = alpha-D-quinovopyranose (MNXM41257)
Mass and charge balanced.
Compounds:
- beta-D-quinovopyranose (MNXM167297; chebi:152156), C6H12O5, charge 0, SMILES C[C@H]1O[C@@H](O)[C@H](O)[C@@H](O)[C@@H]1O
- alpha-D-quinovopyranose (MNXM41257; chebi:42606), C6H12O5, charge 0, SMILES C[C@H]1O[C@H](O)[C@H](O)[C@@H](O)[C@@H]1O

The same reaction in each source database:
- SABIO-RK: alpha-D-Quinovopyranose = beta-D-Quinovose

Names: aldose 1-epimerase
EC numbers: 5.1.3.3 (aldose 1-epimerase)
Source identifiers: SABIO-RK 9802
MetaNetX MNXR134013
